# hsa-miR-194-3p

Organism: Homo sapiens
Source: DIANA-TarBase

Experimentally supported targets (134):
MMP2, PBRM1, KIF1A, SMARCA4, PCDHGC3, PDGFC, PREP, EXD3, FNDC3B, SLC25A38, ICOSLG, FAT1, ADGRD1, ALDH9A1, CLDN7, HSPH1, TPD52, PSMD5, ITPRID2, XPO6, ZNF410, MEMO1, ATL3, SYNE3, PSD3,
LIMA1, LSS, SYNRG, PTAR1, SRC, NPTN, PAK3, RAI14, ZNF638, FAM222B, MTHFR, FAM167A, SFMBT1, PACS2, MICB, ZBTB18, PRRC2C, NIPBL, OSBPL8, KIAA1191, DHFR2, GPCPD1, VEGFA, BCKDHA, EHF,
PPP1R12B, GIT1, ZBTB4, MTSS2, RIC1, TMEM214, COL5A3, LAMTOR5, ATN1, HIPK1, HNRNPD, ELOA, COMMD1, NUP155, RRAGC, VEZF1, GSDME, IGF2R, CALM2, TNFAIP3, SCAMP2, PEA15, MTUS2, CLEC2D, B2M,
ARID1A, LPCAT1, AP1B1, ACLY, IGFBP7, VDAC2, B4GALT1, API5, MIDN, TRPS1, ZSWIM4, ANKRD13C-DT, TBC1D20, ZBTB45, NT5DC2, POMP, TMED9, NID1, EPRS1, ARCN1, IQCC, SEZ6L2, SYT7, SLC25A44, BAZ1A,
COQ8B, ABI2, SNX9, KMT2D, COL5A1, DICER1, FKBP4, CHMP5, EBNA1BP2, BID, NCOR1, CCDC180, CARM1, PTPN23, CBX5, GRSF1, HS2ST1, BTBD9, ZDHHC5, MAP1A, TMEM127, PRKDC, GPR107, PDCD1LG2, TMEM123,
GRK6, COQ9, INPP5E, NUP153, SLC38A2, PKD1, HYCC1, TRRAP, DCTD
